Automatic matches of the figure's words to Homo sapiens gene names (unchecked): MSC, MT-CO2, ARC, TGFB1, PGF, IL1B, MIF, CD74, ILK, VCAM1, GAS6, AXL, CTNNB1, ANGPT1, CXCR2, CXCL1

Caption: Cytokines, chemokines and signaling pathways influence both LSCs and MSCs. Abundant cytokines and chemokines are released by both LSCs and leukemic MSCs, which are mainly involved with the changes in inflammatory factors, proliferation and differentiation-associated cytokines, hematopoietic homeostasis-related chemokines, etc. They involve changes in multiple signaling pathways, such as the newfound VCAM1-VLA4-PGF/NF-κB, Gas6-AXL/p-AKT/β-catenin, MIF-PKCβ/IL-8, etc. Meanwhile, WNT/beta-catenin, Notch/Jagged, and other pathways are also disordered in leukemic niche. The integrin, considered to be widely expressed in both LSCs and MSCs, is involved in a series of classical pathways. The classic signaling pathway involved in cell proliferation and stemness such as MEK/ERK, JAK/STAST3, PI3K/AKT, etc., are not described in the figure, but they induce many changes in both types of cells.
Paper: Regulation of Malignant Myeloid Leukemia by Mesenchymal Stem Cells. Zhenya Tan, et al. Front Cell Dev Biol. 2022;10:857045. PMC9213747, F2
Pathway figure: Malignant Myeloid Leukemia by Mesenchymal Stem Cells
